Equation: 2-dehydro-D-gluconate + A = 2,5-didehydro-D-gluconate + AH2
Left side:
- 2-dehydro-D-gluconate: CHEBI:16808; formula C6H9O7, charge -1; SMILES O=C([O-])C(=O)[C@@H](O)[C@H](O)[C@H](O)CO
- A [hydrogen acceptor]: CHEBI:13193; formula R, charge 0; SMILES *
Right side:
- 2,5-didehydro-D-gluconate: CHEBI:11449; formula C6H7O7, charge -1; SMILES O=C([O-])C(=O)[C@@H](O)[C@H](O)C(=O)CO
- AH2 [hydrogen donor]: CHEBI:17499; formula H2R, charge 0; SMILES [H]*[H]
Reaction SMILES (left to right): O=C([O-])C(=O)[C@@H](O)[C@H](O)[C@H](O)CO.*>>O=C([O-])C(=O)[C@@H](O)[C@H](O)C(=O)CO.[H]*[H]
Status: approved, chemically balanced.
General form of 1 reaction(s):
- 2-dehydro-D-gluconate + NADP(+) = 2,5-didehydro-D-gluconate + NADPH + H(+) (RHEA:23828)

Literature: PMID:13395514

Enzyme classification: EC 1.1.99.4, dehydrogluconate dehydrogenase
Gene Ontology function: GO:0047843 dehydrogluconate dehydrogenase activity
Cross-references: MetaCyc DEHYDROGLUCONATE-DEHYDROGENASE-RXN; KEGG R07153
Comment: Published in: Shinagawa, E. and Ameyama, M. 2-Keto-D-gluconate dehydrogenase from Gluconobacter melanogenus, membrane-bound. Methods Enzymol. 89 (1982) 194–198.
Rhea entry RHEA:12368.
